Pathway figure: Core Steps to the Azaphilone Family of Fungal Natural Products
Paper: Core Steps to the Azaphilone Family of Fungal Natural Products. Katherine Williams, et al. Chembiochem. 2021 Nov 3;22(21):3027-3036. PMC8596599, F2

Caption: A) Asperfuranone BGCs from Aspergillus terreus (AT) and Aspergillus nidulans (AN), core genes required for azaphilone biosynthesis, as well as diversification genes are shown. B) Scheme showing proposed asperfuranone biosynthetic pathway.
